perfluorobutane
Rattus norvegicus, Comparative Toxicogenomics Database, MeSH C108042

Perfluorobutane results in increased expression of mRNA:
- Acot1 (PMID 19407336)
